Automatic matches of the figure's words to Homo sapiens gene names (unchecked): ERBB2, AKT2, AKT3, AKT1, MTOR, CASP1, CASP2, CASP8, CASP9, CASP14, CASP12, CASP3, CASP4, CASP5, CASP6, CASP7, CASP10, RPS6KB1, RPS6KB2

Caption: Schematic illustration of the role of autophagy in T-DM1-triggered cytotoxicity in SK-BR-3 as well as BT-474 cells. In brief, T-DM1 is internalized upon interacting with HER2 on the cellular surface, and degraded into cytotoxic metabolites by proteases in lysosomes. The toxic agent promotes Caspase-3/7 dependent apoptosis and autophagy afterwards. Mechanistically, Akt/mTOR pathway inhibition is crucial in autophagy triggered by T-DM1, and the relationship between autophagy and apoptosis is also identified. Blocking autophagy via pharmacological inhibitors partly reduced T-DM1-induced apoptotic cell death, indicating that autophagy triggered by T-DM1 therapy played a cytotoxic role which facilitated apoptosis in human HER2-overexpressed breast cancer cells
Paper: The role of autophagy in the cytotoxicity induced by trastuzumab emtansine (T-DM1) in HER2-positive breast cancer cells. Peipei Liu, et al. AMB Express. 2020;10:107. PMC7270446, Scheme 1
Pathway figure: The role of autophagy in T-DM1-triggered cytotoxicity in SK-BR-3 as well as BT-474 cells
